Endonuclein functions
Identification and characterization of endonuclein binding proteins: evidence of modulatory effects on signal transduction and chaperone activity. Maja Ludvigsen, et al. BMC Biochem. 2009;10:34-34. PMC2810291, F6

Model of endonuclein functions. Endonuclein may modulate several signal transduction pathways to the nucleus as well as chaperone activities in the ER. Through interaction with TIP-1, endonuclein may interfere with the Rho signaling pathway and the pathway leading to oncogenesis by Tax. RhoA, rhotekin and TIP-1 may form a ternary complex in the cytosol (indicated with two-way green arrows) that produces a signal in the nucleus increasing c-fos transcription (indicated with one-way green arrows). Tax may trans-activate a number of genes, e.g. c-fos (red arrows) through interaction with a number of cellular proteins. IL-6 stimulation activates two signaling pathways one involving the Janus kinases (Jaks) and one involving the MAP kinase cascade. The Jaks phosphorylate stat-3, which is then translocated into the nucleus. Usually, stat-3 then binds to the IL-6 response element (IL-6 RE), however, this does not occur at the Aα fibrinogen promoter that instead binds the transcription factor P16 (mt-SSB). The IL-6 induced transcription of Aα fibrinogen may thus be modulated by interaction of endonuclein with P16. In the ER endonuclein may modulate chaperone activities by interacting with the membrane bound co-chaperone HEJD (DNAJB11) and the chaperone BiP. The significance of the interaction of endonuclein with EIP-8 (SDF2-like protein 1) and PSGs (PSBGs) in the ER is unknown at present. Two-way arrows indicate putative protein-protein interactions. Protein motifs or domains are indicated on the proteins, MIR, RGD, PDB, J, PDZ, SSB and NLS.

Text mining of the figure suggests these Homo sapiens genes: RHOA, STAT3, SSB, ACE
